# CAVIN4
Organism: Homo sapiens
Identifier: Q5BKX8
Protein name: Caveolae-associated protein 4

Regulation collected from pathway and interaction resources:
- AR (Androgen receptor) regulates transcription of CAVIN4 [HTRIdb; PMID 20610535]

Intercellular roles and location: intracellular, intracellular intercellular related, plasma membrane